EC 3.1.3.8: 3-phytase (BRENDA) (part 3 of 16)
Reaction: myo-inositol hexakisphosphate + H2O = 1D-myo-inositol 1,2,4,5,6-pentakisphosphate + phosphate

Sajidan, A.; Farouk, A.; Greiner, R.; Jungblut, P.; Muller, E.C.; Borriss, R. Molecular and physiological characterisation of a 3-phytase from soil bacterium Klebsiella sp. ASR1 (2004), Appl. Microbiol. Biotechnol., 65, 110-117.
Organisms: Klebsiella sp., Klebsiella sp. ASR1
Protein: ASR1 [Klebsiella sp., Klebsiella sp. ASR1]
Substrates and products: 1-naphthyl phosphate + H2O -> 1-naphthol + phosphate (2.1% of the activity with myo-inositol hexakisphosphate, recombinant enzyme) [Klebsiella sp.]; 2-glycerophosphate + H2O -> glycerate + phosphate (19.8% of the activity with myo-inositol hexakisphosphate, recombinant enzyme) [Klebsiella sp.]; 2-naphthyl phosphate + H2O -> 2-naphthol + phosphate (4.9% of the activity with myo-inositol hexakisphosphate, recombinant enzyme) [Klebsiella sp.]; 4-nitrophenyl phosphate + H2O -> 4-nitrophenol + phosphate (23.7% of the activity with myo-inositol hexakisphosphate, recombinant enzyme) [Klebsiella sp.]; ADP + H2O -> ? (7.5% of the activity with myo-inositol hexakisphosphate, recombinant enzyme) [Klebsiella sp., Klebsiella sp. ASR1]; AMP + H2O -> adenosine + phosphate (9.6% of the activity with myo-inositol hexakisphosphate, recombinant enzyme) [Klebsiella sp.]; ATP + H2O -> ? (5.6% of the activity with myo-inositol hexakisphosphate, recombinant enzyme) [Klebsiella sp.]; D-fructose 6-phosphate + H2O -> D-fructose + phosphate (8.1% of the activity with myo-inositol hexakisphosphate, recombinant enzyme) [Klebsiella sp., Klebsiella sp. ASR1]; fructose 1,6-diphosphate + H2O -> ? (12.3% of the activity with myo-inositol hexakisphosphate, recombinant enzyme) [Klebsiella sp., Klebsiella sp. ASR1]; Glucose 6-phosphate + H2O -> Glucose + phosphate (2.7% of the activity with myo-inositol hexakisphosphate, recombinant enzyme) [Klebsiella sp., Klebsiella sp. ASR1]; no activity with GTP and diphosphate [Klebsiella sp., Klebsiella sp. ASR1]; myo-inositol hexakisphosphate + H2O -> D-myo-inositol 1,2,4,5,6-pentakisphosphate + phosphate (step-wise dephosphorylation occurs via 1. D-myo-inositol 1,2,4,5,6-pentakisphosphate, 2. D-myo-inositol 1,2,5,6-tetrakisphosphate or D-myo-inositol 2,4,5,6-tetrakisphosphate, 3. D-myo-inositol 1,2,6-trisphosphate, D-myo-inositol 1,2,3-trisphosphate or D-myo-inositol 1,4,5-trisphosphate, 4. myo-inositol 1,2-bisphosphate or myo-inositol 2,5-bisphosphate, myo-inositol 4,5-bisphosphate or myo-inositol 2,4-bisphosphate. Myo-inositol 2-monophosphate is the final product) [Klebsiella sp.]; NADP+ + H2O -> NAD+ + phosphate (58.1% of the activity with myo-inositol hexakisphosphate, recombinant enzyme) [Klebsiella sp.]
Specific activity: 169 µmol/min/mg [Klebsiella sp.]
Subunits: x * 42000, SDS-PAGE [Klebsiella sp.]
Molecular weight: 42000 Da (x * 42000, SDS-PAGE) [Klebsiella sp.]
pH optimum: 5 [Klebsiella sp.]
pH range: 4-7 (enzyme is virtually inactive below pH 4.0 and above pH 7.0) [Klebsiella sp.]
Temperature optimum: 45 °C [Klebsiella sp.]
Thermal stability: 45 °C (15 min, stable below) [Klebsiella sp.]; 65 °C (15 min, complete inactivation) [Klebsiella sp.]
Cloning: expression in Escherichia coli [Klebsiella sp.]
Names used: PhyK [Klebsiella sp.]

Ullah, A.H.; Sethumadhavan, K.; Lei, X.G.; Mullaney, E.J. Biochemical characterization of cloned Aspergillus fumigatus phytase (phyA) (2000), Biochem. Biophys. Res. Commun., 275, 279-285.
Organisms: Aspergillus ficuum, Aspergillus fumigatus
Protein: The enzyme may be a 3-phytase (EC 3.1.3.8), or a 4-phytase (synonym 6-phytase, EC 3.1.3.26). The product of the hydrolysis of myo-inositol hexakisphosphate to 1D-myo-inositol 1,2,4,5,6-pentakisphosphate or alternatively 1D-myo-inositol 1,2,3,5,6-pentakisphosphate has not been identified. [Aspergillus ficuum, Aspergillus fumigatus]
Substrates and products: 4-nitrophenyl phosphate + H2O -> 4-nitrophenol + phosphate [Aspergillus fumigatus, Aspergillus ficuum]; myo-inositol hexakisphosphate + H2O -> myo-inositol pentakisphosphate + phosphate [Aspergillus fumigatus, Aspergillus ficuum]; myo-inositol hexakisphosphate + H2O -> ? + phosphate [Aspergillus fumigatus, Aspergillus ficuum]
Inhibitors (-): 1,2-Cyclohexanedione (2 mM, 50% loss of activity) [Aspergillus fumigatus]; myo-inositol hexasulfate (0.01 mM, 50% inhibition) [Aspergillus fumigatus]; Phenylglyoxal [Aspergillus fumigatus]
Ki: 0.00064 mM for myo-inositol hexasulfate (ph 5.0, 58°C) [Aspergillus fumigatus]
KM: 0.03 mM for myo-inositol hexakisphosphate (pH 5.0, 58°C) [Aspergillus fumigatus]; 0.04 mM for myo-inositol hexakisphosphate (pH 5.0, 58°C) [Aspergillus ficuum]
kcat: 46 s-1 for myo-inositol hexakisphosphate [Aspergillus fumigatus]; 46 s-1 for myo-inositol hexakisphosphate (pH 5.0, 58°C) [Aspergillus fumigatus]; 348 s-1 for myo-inositol hexakisphosphate [Aspergillus ficuum]; 348 s-1 for myo-inositol hexakisphosphate (pH 5.0, 58°C) [Aspergillus ficuum]
Subunits: a broad proptein band of 85000-100000 Da is observed after SDS-PAGE [Aspergillus fumigatus]; a broad protein band of 85000-100000 Da is observed after SDS-PAGE [Aspergillus ficuum]
Molecular weight: 85000-100000 Da [Aspergillus fumigatus, Aspergillus ficuum]
pH optimum: 4 (4-nitrophenyl phosphate as substrate) [Aspergillus fumigatus]; 4 (reaction with 4-nitrophenyl phosphate) [Aspergillus fumigatus]; 5 [Aspergillus ficuum]; 5 (and a second optimum at pH 2.5) [Aspergillus ficuum]; 5 (myo-inositol hexakisphosphate as substrate) [Aspergillus fumigatus]; 5 (reaction with phytate) [Aspergillus fumigatus]
pH range: 4-6 (pH 3.0: no activity, pH 4.0: optimum, pH 5.0: about 60% of maximal activity, pH 6.0: about 10% of maximal activity, 4-nitrophenyl phosphate as substrate) [Aspergillus fumigatus]; 4-6 (pH 4.0: about 35% of maximal activity, pH 6.0: about 50% of maximal activity, myo-inositol hexakisphosphate as substrate) [Aspergillus fumigatus]; 4-6 (pH 4.0: about 40% of maximal activity, pH 6.0: about 50% of maximal activity, reaction with phytate) [Aspergillus fumigatus]; 4-5 (pH 3.0: nearly no activity, pH 4.0: optimum, pH 5.0: about 60% of maximal activity, pH 6.0: about 10% of maximal activity, reaction with 4-nitrophenyl phosphate) [Aspergillus fumigatus]
Temperature optimum: 58 °C [Aspergillus fumigatus, Aspergillus ficuum]
Temperature range: 20-75 °C (20°C: about 30% of maximal activity, 75°C: about 40% of maximal activity) [Aspergillus fumigatus]; 20-75 °C (20°C: about 30% of maximal activity, 75°C: about 40% of maximal activity, reaction with phytate) [Aspergillus fumigatus]
pI: 4.94 [Aspergillus ficuum]; 7.04 [Aspergillus fumigatus]
Thermal stability: 22 °C (2 min, stable) [Aspergillus fumigatus]; 70 °C (2 min, 42% loss of activity) [Aspergillus fumigatus]; 70 °C (2 min, 42% loss of activity, irreversible) [Aspergillus fumigatus]; 80 °C (2 min, 92% loss of activity) [Aspergillus fumigatus]; 80 °C (2 min, 92% loss of activity, irreversible) [Aspergillus fumigatus]
Cloning: expression in Pichia pastoris [Aspergillus fumigatus]; gene phyA is cloned and expressed in Pichia pastoris [Aspergillus fumigatus]
Purification: recombinant enzyme [Aspergillus fumigatus]

Ullah, A.H.; Sethumadhavan, K.; Mullaney, E.J.; Ziegelhoffer, T.; Austin-Phillips, S. Cloned and expressed fungal phyA gene in alfalfa produces a stable phytase (2002), Biochem. Biophys. Res. Commun., 290, 1343-1348.
Organisms: Aspergillus ficuum
Protein: The enzyme may be a 3-phytase (EC 3.1.3.8), or a 4-phytase (synonym 6-phytase, EC 3.1.3.26). The product of the hydrolysis of myo-inositol hexakisphosphate to 1D-myo-inositol 1,2,4,5,6-pentakisphosphate or alternatively 1D-myo-inositol 1,2,3,5,6-pentakisphosphate has not been identified.
Substrates and products: myo-inositol hexakisphosphate + H2O -> ? + phosphate
Inhibitors (-): myo-inositol hexasulfate; Phenylglyoxal
Ki: 0.00008 mM for myo-inositol hexasulfate (pH 5.0, 58°C, recombinant enzyme); 0.0046 mM for myo-inositol hexasulfate (pH 5.0, 58°C, native enzyme)
KM: 0.027 mM for myo-inositol hexakisphosphate (pH 5.0, 58°C, native enzyme); 0.05 mM for myo-inositol hexakisphosphate (pH 5.0, 58°C, recombinant enzyme)
kcat: 300 s-1 for myo-inositol hexakisphosphate (pH 5.0, 58°C, recombinant enzyme); 348 s-1 for myo-inositol hexakisphosphate (pH 5.0, 58°C, native enzyme)
Specific activity: 692.0 nKat/ml, recombinant enzyme
Post-translational modification: glycoprotein
Subunits: SDS-PAGE gives two broad bands in the regions 73000 Da and 100000 Da
pH optimum: 5 (recombinant enzyme); 5-5.5 (native enzyme)
pH range: 2.5-6 (pH 2.5: about 35% of maximal activity, pH 6.0: about 25% of maximal activity, recombinant enzyme)
Temperature optimum: 58 °C (native and recombinant enzyme)
Temperature range: 35-58 °C (35°C: about 50% of maximal activity, 58°C: optimum, 68°C: enzyme is completely inactive, recombinant enzyme)
Cloning: expression in Medicago sativa leaves
Purification: recombinant enzyme

Mullaney, E.J.; Daly, C.B.; Kim, T.; Porres, J.M.; Lei, X.G.; Sethumadhavan, K.; Ullah, A.H. Site-directed mutagenesis of Aspergillus niger NRRL 3135 phytase at residue 300 to enhance catalysis at pH 4.0 (2002), Biochem. Biophys. Res. Commun., 297, 1016-1020.
Organisms: Aspergillus niger
Protein: NRRL 3135. The enzyme may be a 3-phytase (EC 3.1.3.8), or a 4-phytase (synonym 6-phytase, EC 3.1.3.26). The product of the hydrolysis of myo-inositol hexakisphosphate to 1D-myo-inositol 1,2,4,5,6-pentakisphosphate or alternatively 1D-myo-inositol 1,2,3,5,6-pentakisphosphate has not been identified.
Substrates and products: myo-inositol hexakisphosphate + H2O -> ? + phosphate
Variants: K300D (specific activity of the mutant enzyme is substantially lowered. The ratio of activity at pH 6 to activity at pH 4 that is 3.29 for the wild-type enzyme is lowered to 1.71); K300E (mutation results in an increase of the hydrolysis of phythic acid of 56% and 19% at pH 4.0 and pH 5.0 at 37°C respectively. The ratio of activity at pH 6 to activity at pH 4 that is 3.29 for the wild-type enzyme is lowered to 1.74); K300R (specific activity of the mutant enzyme is substantially lowered. The ratio of activity at pH 6 to activity at pH 4 that is 3.29 for the wild-type enzyme is lowered to 1.81); K300T (specific activity of the mutant enzyme is substantially lowered. The ratio of activity at pH 6 to activity at pH 4 that is 3.29 for the wild-type enzyme is lowered to 1.68)

Ullah, A.H.J.; Sethumadhavan, K. PhyA gene product of Aspergillus ficuum and Peniophora lycii produces dissimilar phytases (2003), Biochem. Biophys. Res. Commun., 303, 463-468.
Organisms: Aspergillus ficuum
Substrates and products: myo-inositol hexakisphosphate + H2O -> ? + phosphate
Inhibitors (-): myo-inositol hexasulfate; vanadate
Ki: 0.1 mM for vanadate
KM: 0.027 mM for myo-inositol hexakisphosphate
kcat: 350 s-1 for myo-inositol hexakisphosphate
Specific activity: 216 µmol/min/mg
Post-translational modification: glycoprotein
Subunits: monomer (1 * 85000, SDS-PAGE)
Molecular weight: 85000 Da (1 * 85000, SDS-PAGE); 86600 Da (dynamic light scattering)
pH optimum: 2.5 (and a second higher pH optimum at pH 5.5); 5.5 (and a second lower pH-optimum at pH 2.5)
pH range: 2-6 (2.0: about 55% of maximal activity, pH 6.0: 85% of maximal activity)
Temperature optimum: 58 °C
Temperature range: 37-62 °C (37°C: about 40% of maximal activity, 62°C: about 45% of maximal activity)
pI: 4.94
Thermal stability: 70 °C (10 min, 60% loss of activity)
Cloning: expression of a truncated enzyme form, with a deletion of the 20 amino acid residues from the N-terminus of the protein
Names used: 3-phytase

Ullah, A.H.; Sethumadhavan, K.; Mullaney, E.J.; Ziegelhoffer, T.; Austin-Phillips, S. Fungal phyA gene expressed in potato leaves produces active and stable phytase (2003), Biochem. Biophys. Res. Commun., 306, 603-609.
Organisms: Aspergillus ficuum
Substrates and products: 4-nitrophenyl phosphate + H2O -> 4-nitrophenol + phosphate; myo-inositol hexakisphosphate + H2O -> ? + phosphate
Inhibitors (-): recombinant enzyme is inhibited by antibody raised against a 20-mer internal peptide; myo-inositol hexasulfate 0.02 mM, 90% inhibition, recombinant enzyme; Phenylglyoxal 60 nM, complete inactivation, recombinant enzyme
Post-translational modification: glycoprotein the recombinant enzyme expressed in potato leaves is 15% less glycosylated than the native enzyme
Temperature optimum: 58
Cloning: expression in potato leaves
KM (mM): 0.027 myo-inositol hexakisphosphate pH 5.0, 58°C, native enzyme; 0.124 myo-inositol hexakisphosphate pH 5.0, 58°C, recombinant enzyme
Organism: The enzyme may be a 3-phytase (EC 3.1.3.8), or a 4-phytase (synonym 6-phytase, EC 3.1.3.26). The product of the hydrolysis of myo-inositol hexakisphosphate to 1D-myo-inositol 1,2,4,5,6-pentakisphosphate or alternatively 1D-myo-inositol 1,2,3,5,6-pentakisphosphate has not been identified.
Specific activity (µmol/min/mg): 179.5 recombinant enzyme in potato leaves
Temperature Range [°C]: 38 58 38°C: about 40% of maximal activity, 58°Coptimal activity, 70°C: no activity, reaction with phytate, recombinant enzyme
pH Optimum: 4 and a second lower optimum at pH 2.5, reaction with 4-nitrophenyl phosphate, native and recombinant enzyme; 5 reaction with phytate, native and recombinant enzyme
pH Range: 2.5 5 pH 2.5: about 45% of maximal activity, pH 5.0: about 20% of maximal activity, reaction with 4-nitrophenyl phosphate, recombinant enzyme; 2.5 5 pH 2.5: about 60% of maximal activity, pH 5.0: optimum, pH 6.0: no activity, reaction with phytate, recombinant enzyme
Ki (mM): 0.00156 myo-inositol hexasulfate pH 5.0, 58°C, recombinant enzyme; 0.0046 myo-inositol hexasulfate pH 5.0, 58°C, native enzyme

Kerovuo, J.; Rouvinen, J.; Hatzack, F. Analysis of myo-inositol hexakisphosphate hydrolysis by Bacillus phytase: indication of a novel reaction mechanism (2000), Biochem. J., 352, 623-628.
Organisms: Bacillus subtilis, Bacillus subtilis VTT E-68013
Substrates and products: myo-inositol hexakisphosphate + H2O -> D-myo-inositol 1,2,4,5,6-pentakisphosphate + phosphate (product: after 10 min D-myo-inositol 1,2,4,5,6-pentakisphosphate is the major degradation product, accompanied by small amounts of D-myo-inositol 1,2,3,4,6-pentakisphosphate, D-myo-inositol 2,4,5,6-tetrakisphosphate and D-myo-inositol 1,2,35-tetrakisphosphate. After 30 min, the quantity of D-myo-inositol 1,2,4,5,6-pentakisphosphate decreases and the levels of D-myo-inositol 2,4,5,6-tetrakisphosphate and D-myo-inositol 1,2,35-tetrakisphosphate increases. After 90 min the major products are Ins(1,3,5) P3 and Ins(2,4,6)P3) [Bacillus subtilis, Bacillus subtilis VTT E-68013]
Inhibitors (-): no inhibition by myo-inositol hexasulfate up to 2 mM, no inhibition by F- up to 10 mM [Bacillus subtilis]; vanadate (weak) [Bacillus subtilis]
Names used: PhyC [Bacillus subtilis]

Oh, B.C.; Chang, B.S.; Park, K.H.; Ha, N.C.; Kim, H.K.; Oh, B.H.; Oh, T.K. Calcium-dependent catalytic activity of a novel phytase from Bacillus amyloliquefaciens DS11 (2001), Biochemistry, 40, 9669-9676.
Organisms: Bacillus amyloliquefaciens, Bacillus amyloliquefaciens S11
Protein: The enzyme may be a 3-phytase (EC 3.1.3.8), or a 4-phytase (synonym 6-phytase, EC 3.1.3.26). The product of the hydrolysis of myo-inositol hexakisphosphate to 1D-myo-inositol 1,2,4,5,6-pentakisphosphate or alternatively 1D-myo-inositol 1,2,3,5,6-pentakisphosphate has not been identified. [Bacillus amyloliquefaciens, Bacillus amyloliquefaciens S11]
Substrates and products: myo-inositol hexakisphosphate + H2O -> ? + phosphate (rapid equilibrium ordered mechanism in which binding of Ca2+ to the active site is necessary for the essential activation of the enzyme. Ca2+ turns out to be also required for the substrate because the enzyme is only able to hydrolyze the calcium-phythate complex) [Bacillus amyloliquefaciens, Bacillus amyloliquefaciens S11]
Metals and ions: Ca2+ (rapid equilibrium ordered mechanism in which binding of ca2+ to the active site is necessary for the essential activation of the enzyme. Ca2+ turns out to be also required for the substrate because the enzyme is only able to hydrolyze the calcium-phytate complex. 4 mol of Ca2+ bind to 1 mol of phytate) [Bacillus amyloliquefaciens]
Inhibitors (-): Ca2+ (free, not complexed with phytate, competitive inhibitor) [Bacillus amyloliquefaciens]; phytate (free, not complexed with Ca2+, competitive inhibitor) [Bacillus amyloliquefaciens]
Ki: 0.97 mM for Ca2+ (free, not complexed with phytate, competitive inhibitor) [Bacillus amyloliquefaciens]; 2.3 mM for phytate (free, not complexed with Ca2+, competitive inhibitor) [Bacillus amyloliquefaciens]
KM: 0.138 mM for phytate (wild-type enzyme) [Bacillus amyloliquefaciens]; 0.747 mM for phytate (mutant enzyme E227A) [Bacillus amyloliquefaciens]; 0.914 mM for phytate (mutant enzyme D55A) [Bacillus amyloliquefaciens]; 0.934 mM for phytate (mutant enzyme Y159H) [Bacillus amyloliquefaciens]; 0.967 mM for phytate (mutant enzyme K76E) [Bacillus amyloliquefaciens]; 2.505 mM for phytate (mutant enzyme R122E) [Bacillus amyloliquefaciens]; 3.046 mM for phytate (mutant enzyme R122K) [Bacillus amyloliquefaciens]; 3.542 mM for phytate (mutant enzyme D258A) [Bacillus amyloliquefaciens]; 8.661 mM for phytate (mutant enzyme Y159A) [Bacillus amyloliquefaciens]; 11.99 mM for phytate (mutant enzyme K76R) [Bacillus amyloliquefaciens]
kcat: 0.82 s-1 for phytate (mutant enzyme K76R) [Bacillus amyloliquefaciens]; 27 s-1 for phytate (mutant enzyme Y159H) [Bacillus amyloliquefaciens]; 117 s-1 for phytate (mutant enzyme D55A) [Bacillus amyloliquefaciens]; 5530 s-1 for phytate (mutant enzyme E227A) [Bacillus amyloliquefaciens]; 5532 s-1 for phytate (mutant enzyme E227A) [Bacillus amyloliquefaciens]; 11800 s-1 for phytate (mutant enzyme R122K) [Bacillus amyloliquefaciens]; 11810 s-1 for phytate (mutant enzyme R122K) [Bacillus amyloliquefaciens]; 12400 s-1 for phytate (mutant enzyme D258A) [Bacillus amyloliquefaciens]; 12430 s-1 for phytate (mutant enzyme D258A) [Bacillus amyloliquefaciens]; 29060 s-1 for phytate (mutant enzyme R122E) [Bacillus amyloliquefaciens]; 29100 s-1 for phytate (mutant enzyme R122E) [Bacillus amyloliquefaciens]; 59550 s-1 for phytate (wild-type enzyme) [Bacillus amyloliquefaciens]; 59600 s-1 for phytate (wild-type enzyme) [Bacillus amyloliquefaciens]
Variants: D258A (turnover number of mutant enzyme is 20.87% of that of the wild-type enzyme) [Bacillus amyloliquefaciens]; D314A (inactive mutant enzyme) [Bacillus amyloliquefaciens]; D55A (turnover number of mutant enzyme is 0.21% of that of the wild-type enzyme) [Bacillus amyloliquefaciens]; E211A (inactive mutant enzyme) [Bacillus amyloliquefaciens]; E227A (turnover number of mutant enzyme is 9.29% of that of the wild-type enzyme) [Bacillus amyloliquefaciens]; E260A (inactive mutant enzyme) [Bacillus amyloliquefaciens]; K76E (turnover number of mutant enzyme is 0.26% of that of the wild-type enzyme) [Bacillus amyloliquefaciens]; K76R (turnover number of mutant enzyme is 0.3% of that of the wild-type enzyme) [Bacillus amyloliquefaciens]; R122E (turnover number of mutant enzyme is 48.81% of that of the wild-type enzyme) [Bacillus amyloliquefaciens]; R122K (turnover number of mutant enzyme is 17.11% of that of the wild-type enzyme) [Bacillus amyloliquefaciens]; Y159A (turnover number of mutant enzyme is 0.19% of that of the wild-type enzyme) [Bacillus amyloliquefaciens]; Y159A (turnover number of mutant enzyme is 0.37% of that of the wild-type enzyme) [Bacillus amyloliquefaciens]; Y159F (inactive mutant enzyme) [Bacillus amyloliquefaciens]
Cloning: overexpression of a N-terminal His-tagged phytase in Escherichia coli [Bacillus amyloliquefaciens]

Casey, A.; Walsh, G. Purification and characterization of extracellular phytase from Aspergillus niger ATCC 9142 (2003), Bioresour. Technol., 86, 183-188.
Organisms: Aspergillus niger
Protein: ATCC 9142. The enzyme may be a 3-phytase (EC 3.1.3.8), or a 4-phytase (synonym 6-phytase, EC 3.1.3.26). The product of the hydrolysis of myo-inositol hexakisphosphate to 1D-myo-inositol 1,2,4,5,6-pentakisphosphate or alternatively 1D-myo-inositol 1,2,3,5,6-pentakisphosphate has not been identified.
Substrates and products: 1-naphthyl phosphate + H2O -> 1-naphthol + phosphate (74% of the activity with myo-inositol hexakisphosphate); 2-naphthyl phosphate + H2O -> 2-naphthol + phosphate (63.6% of the activity with myo-inositol hexakisphosphate); 4-nitrophenyl phosphate + H2O -> 4-nitrophenol + phosphate (39.8% of the activity with myo-inositol hexakisphosphate); ADP + H2O -> ? (25.6% of the activity with myo-inositol hexakisphosphate); AMP + phosphate -> adenosine + phosphate (43.9% of the activity with myo-inositol hexakisphosphate); ATP + H2O -> ? (38.8% of the activity with myo-inositol hexakisphosphate); D-glucose 1-phosphate + H2O -> D-glucose + phosphate (28.6% of the activity with myo-inositol hexakisphosphate); glycerol 2-phosphate + H2O -> glycerol + phosphate (50.8% of the activity with myo-inositol hexakisphosphate); myo-inositol hexakisphosphate + H2O -> ? + phosphate; phenyl phosphate + H2O -> phenol + phosphate (84% of the activity with myo-inositol hexakisphosphate)
Metals and ions: Cd2+ (200 mM, activation to 156% of control); Cu2+ (200 mM, activation to 160% of control); Hg2+ (200 mM, activation to 158% of control); Mg2+ (200 mM, activation to 154% of control); Mn2+ (200 mM, activation to 147.8% of control); no effect is observed after addition of 200 mM Fe2+ or Fe3+; Zn2+ (200 mM, activation to 142.7% of control)
Activators (+): F- (200 mM, activation to 160.7% of control)
Inhibitors (-): Ca2+ (200 mM, 32% inhibition)
KM: 0.1 mM for myo-inositol hexakisphosphate
Specific activity: 5.276 µmol/min/mg
Localisation: extracellular
Post-translational modification: glycoprotein (31% carbohydrate)
Subunits: monomer (1 * 84000, SDS-PAGE)
Molecular weight: 84000 Da (1 * 84000, SDS-PAGE); 87000 Da (gel filtration)
pH optimum: 5 (and a second lower pH-optimum at pH 11.5); 11.5 (and a second higher pH-optimum at pH 11.5)
pH range: 2-12 (pH 2.0: about 45% of maximal activity, 12.0: about 25% of maximal activity)
Temperature optimum: 65 °C
Temperature range: 45-75 °C (45°C: about 45% of maximal activity, 75°C: about 50% of maximal activity)
Thermal stability: 80 °C (3 min, 78% loss of activity)

Vohra, A.; Satyanarayana, T. Phytase production by the yeast, Pichia anomala (2001), Biotechnol. Lett., 23, 551-554.
Organisms: Wickerhamomyces anomalus
Protein: The enzyme may be a 3-phytase (EC 3.1.3.8), or a 4-phytase (synonym 6-phytase, EC 3.1.3.26). The product of the hydrolysis of myo-inositol hexakisphosphate to 1D-myo-inositol 1,2,4,5,6-pentakisphosphate or alternatively 1D-myo-inositol 1,2,3,5,6-pentakisphosphate has not been identified.
Substrates and products: 4-nitrophenyl phosphate + H2O -> 4-nitrophenol + phosphate (reaction is nearly as efficient as on phytate); ATP + H2O -> ? (reaction is nearly as efficient as on phytate); D-glucose 6-phosphate + H2O -> glucose + phosphate (reaction is nearly as efficient as on phytate); myo-inositol hexakisphosphate + H2O -> ? + phosphate
pH optimum: 4
Temperature optimum: 60 °C
Thermal stability: 60 °C (half-life: 7 days); 80 °C (15 min, 15% loss of activity); 100 °C (15 min, complete inactivation)
Purification: partial
Application: agriculture (the enzyme is suitable for supplementing animal feeds to improve the availability of phosphate from phytate)

Kim, H.W.; Kim, Y.O.; Lee, J.H.; Kim, K.K.; Kim, Y.J. Isolation and characterization of a phytase with improved properties from Citrobacter braakii (2003), Biotechnol. Lett., 25, 1231-1234.
Organisms: Citrobacter braakii, Citrobacter braakii YH-15
Protein: The enzyme may be a 3-phytase (EC 3.1.3.8), or a 4-phytase (synonym 6-phytase, EC 3.1.3.26). The product of the hydrolysis of myo-inositol hexakisphosphate to 1D-myo-inositol 1,2,4,5,6-pentakisphosphate or alternatively 1D-myo-inositol 1,2,3,5,6-pentakisphosphate has not been identified. [Citrobacter braakii, Citrobacter braakii YH-15]
Substrates and products: 4-nitrophenyl phosphate + H2O -> 4-nitrophenol + phosphate (11% of the activity with myo-inositol hexakisphosphate) [Citrobacter braakii]; less than 5% of the activity with myo-inositol hexakisphosphate with: ATP, ADP, glycerophosphate, glucose 1-phosphate, glucose 6-phosphate, fructose 6-phosphate and mannose 6-phosphate [Citrobacter braakii, Citrobacter braakii YH-15]; myo-inositol hexakisphosphate + H2O -> ? + phosphate [Citrobacter braakii]; tetrasodium diphosphate + H2O -> ? (6% of the activity with myo-inositol hexakisphosphate) [Citrobacter braakii]
Metals and ions: not affected at concentrations up to 10 mM by: Cd2+, Ca2+, K+, Mg2+, Mn2+, Ni2+ and Na+ [Citrobacter braakii]
Activators (+): Triton X-100 (enhances activity) [Citrobacter braakii]
Inhibitors (-): Cu2+ [Citrobacter braakii]; Fe3+ [Citrobacter braakii]; not affected at concentrations up to 10 mM by: EDTA, Cd2+, Ca2+, K+, Mg2+, Mn2+, Ni2+ and Na+ [Citrobacter braakii]; SDS (0.0025%, complete inactivation) [Citrobacter braakii]; Urea (8 M, complete inactivation) [Citrobacter braakii]; Zn2+ [Citrobacter braakii]
KM: 0.46 mM for myo-inositol hexakisphosphate (pH 4, 37°C) [Citrobacter braakii]
Specific activity: 3457 µmol/min/mg [Citrobacter braakii]
Localisation: intracellular [Citrobacter braakii]
Subunits: x * 47000, SDS-PAGE [Citrobacter braakii]
Molecular weight: 47000 Da (x * 47000, SDS-PAGE) [Citrobacter braakii]
pH optimum: 4 [Citrobacter braakii]
pH range: 2.5-5.5 (about 50% of maximal activity at pH 2.5 and pH 5.5) [Citrobacter braakii]
Temperature optimum: 50 °C [Citrobacter braakii]
Temperature range: 25-60 °C (25°C: about 45% of maximal activity, 60°C: about 35% of maximal activity) [Citrobacter braakii]
Thermal stability: 50 °C (pH 4, 30 min, stable up to) [Citrobacter braakii]; 55 °C (pH 4, 30 min, about 65% loss of activity) [Citrobacter braakii]; 60 °C (pH 4, 30 min, about 90% loss of activity) [Citrobacter braakii]; 65 °C (pH 4, 30 min, about 95% loss of activity) [Citrobacter braakii]
Stability: the enzyme is resistant to proteases such as trypsin or pepsin when incubated for 2 h at 37°C. Papain, elastase and pancreatin slightly decrease activity to 85%, 80% and 70%, respectively, of the original activity [Citrobacter braakii]

D'Silva, C.G.; Bae, H.D.; Yanke, L.J.; Cheng, K.J.; Selinger, L.B. Localization of phytase in Selenomonas ruminantium and Mitsuokella multiacidus by transmission electron microscopy (2000), Can. J. Microbiol., 46, 391-395.
Organisms: Mitsuokella multacida, Mitsuokella multacida 46/5(2), Selenomonas ruminantium, Selenomonas ruminantium JY35
Protein: The enzyme may be a 3-phytase (EC 3.1.3.8), or a 4-phytase (synonym 6-phytase, EC 3.1.3.26). The product of the hydrolysis of myo-inositol hexakisphosphate to 1D-myo-inositol 1,2,4,5,6-pentakisphosphate or alternatively 1D-myo-inositol 1,2,3,5,6-pentakisphosphate has not been identified. [Mitsuokella multacida, Mitsuokella multacida 46/5(2)]; phyA (Q7WUJ1) (The enzyme may be a 3-phytase (EC 3.1.3.8), or a 4-phytase (synonym 6-phytase, EC 3.1.3.26). The product of the hydrolysis of myo-inositol hexakisphosphate to 1D-myo-inositol 1,2,4,5,6-pentakisphosphate or alternatively 1D-myo-inositol 1,2,3,5,6-pentakisphosphate has not been identified.) [Selenomonas ruminantium, Selenomonas ruminantium JY35]
Localisation: intracellular (recombinant enzyme expressed in Escherichia coli) [Selenomonas ruminantium]; outer membrane [Mitsuokella multacida, Selenomonas ruminantium]

Vohra, A.; Satyanarayana, T. Phytases: microbial sources, production, purification, and potential biotechnological applications (2003), Crit. Rev. Biotechnol., 23, 29-60.
Organisms: Aspergillus amstelodami, Aspergillus candidus, Aspergillus carbonarius, Aspergillus carneus, Aspergillus chevalieri, Aspergillus flavus, Aspergillus pseudoglaucus, Aspergillus syndowi, Aspergillus versicolor, Aspergillus wentii, Bacillus amyloliquefaciens, Bacillus sp. (in: Bacteria), Bacillus sp. (in: Bacteria) DS1, Bacillus subtilis, Blastobotrys adeninivorans, Botrytis cinerea, Candida tropicalis, Clavispora lusitaniae, Cyberlindnera rhodanensis, Enterobacter sp., Escherichia coli, Geotrichum candidum, Hanseniaspora valbyensis, Klebsiella aerogenes, Kluyveromyces lactis, Lachancea kluyveri, Lachancea thermotolerans, Lactobacillus amylovorus, Metschnikowia pulcherrima, Mitsuokella multacida, Mucor piriformis, Mucor racemosus, Neurospora sp., Penicillium caseoicolum, Penicillium sp., Pseudomonas sp., Rhizopus arrhizus, Rhizopus microsporus var. oligosporus, Rhizopus stolonifer, Scheffersomyces spartinae, Schwanniomyces castellii, Schwanniomyces occidentalis, Schwanniomyces yamadae, Selenomonas ruminantium, Thermomyces lanuginosus, Torulaspora delbrueckii, Torulaspora globosa, Torulaspora pretoriensis, Wickerhamomyces anomalus, [Candida] intermedia, Aspergillus awamori, Aspergillus fumigatus, Aspergillus nidulans, Aspergillus niger, Aspergillus niger SK57, Aspergillus terreus, Aspergillus terreus CBS, Klebsiella oxytoca, Thermomyces dupontii, Thermothelomyces heterothallicus
Protein: The enzyme may be a 3-phytase (EC 3.1.3.8), or a 4-phytase (synonym 6-phytase, EC 3.1.3.26). The product of the hydrolysis of myo-inositol hexakisphosphate to 1D-myo-inositol 1,2,4,5,6-pentakisphosphate or alternatively 1D-myo-inositol 1,2,3,5,6-pentakisphosphate has not been identified. [Aspergillus amstelodami, Aspergillus candidus, Aspergillus carbonarius, Aspergillus carneus, Aspergillus chevalieri, Aspergillus flavus, Aspergillus pseudoglaucus, Aspergillus syndowi, Aspergillus versicolor, Aspergillus wentii, Bacillus amyloliquefaciens, Bacillus sp. (in: Bacteria), Bacillus sp. (in: Bacteria) DS1, Bacillus subtilis, Blastobotrys adeninivorans, Botrytis cinerea, Candida tropicalis, Clavispora lusitaniae, Cyberlindnera rhodanensis, Enterobacter sp., Escherichia coli, Geotrichum candidum, Hanseniaspora valbyensis, Klebsiella aerogenes, Kluyveromyces lactis, Lachancea kluyveri, Lachancea thermotolerans, Lactobacillus amylovorus, Metschnikowia pulcherrima, Mitsuokella multacida, Mucor piriformis, Mucor racemosus, Neurospora sp., Penicillium caseoicolum, Penicillium sp., Pseudomonas sp., Rhizopus arrhizus, Rhizopus microsporus var. oligosporus, Rhizopus stolonifer, Scheffersomyces spartinae, Schwanniomyces castellii, Schwanniomyces occidentalis, Schwanniomyces yamadae, Selenomonas ruminantium, Thermomyces lanuginosus, Torulaspora delbrueckii, Torulaspora globosa, Torulaspora pretoriensis, Wickerhamomyces anomalus, [Candida] intermedia]; phyA (P34753) (var. awamorii ATCC 38854. The enzyme may be a 3-phytase (EC 3.1.3.8), or a 4-phytase (synonym 6-phytase, EC 3.1.3.26). The product of the hydrolysis of myo-inositol hexakisphosphate to 1D-myo-inositol 1,2,4,5,6-pentakisphosphate or alternatively 1D-myo-inositol 1,2,3,5,6-pentakisphosphate has not been identified.) [Aspergillus awamori]; phyA (O00092) (ATCC 130703. The enzyme may be a 3-phytase (EC 3.1.3.8), or a 4-phytase (synonym 6-phytase, EC 3.1.3.26). The product of the hydrolysis of myo-inositol hexakisphosphate to 1D-myo-inositol 1,2,4,5,6-pentakisphosphate or alternatively 1D-myo-inositol 1,2,3,5,6-pentakisphosphate has not been identified.) [Aspergillus fumigatus]; phyA (O00093) (The enzyme may be a 3-phytase (EC 3.1.3.8), or a 4-phytase (synonym 6-phytase, EC 3.1.3.26). The product of the hydrolysis of myo-inositol hexakisphosphate to 1D-myo-inositol 1,2,4,5,6-pentakisphosphate or alternatively 1D-myo-inositol 1,2,3,5,6-pentakisphosphate has not been identified.; phyA (O00093): The enzyme may be a 3-phytase (EC 3.1.3.8), or a 4-phytase (synonym 6-phytase, EC 3.1.3.26). The product of the hydrolysis of myo-inositol hexakisphosphate to 1D-myo-inositol 1,2,4,5,6-pentakisphosphate or alternatively 1D-myo-inositol 1,2,3,5,6-pentakisphosphate has not been identified.) [Aspergillus nidulans]; O93838, phyA (P34752) (O93838: The enzyme may be a 3-phytase (EC 3.1.3.8), or a 4-phytase (synonym 6-phytase, EC 3.1.3.26). The product of the hydrolysis of myo-inositol hexakisphosphate to 1D-myo-inositol 1,2,4,5,6-pentakisphosphate or alternatively 1D-myo-inositol 1,2,3,5,6-pentakisphosphate has not been identified.; phyA (P34752): strain 92 and strain NRRL 3135. The enzyme may be a 3-phytase (EC 3.1.3.8), or a 4-phytase (synonym 6-phytase, EC 3.1.3.26). The product of the hydrolysis of myo-inositol hexakisphosphate to 1D-myo-inositol 1,2,4,5,6-pentakisphosphate or alternatively 1D-myo-inositol 1,2,3,5,6-pentakisphosphate has not been identified.) [Aspergillus niger]; O93838 (The enzyme may be a 3-phytase (EC 3.1.3.8), or a 4-phytase (synonym 6-phytase, EC 3.1.3.26). The product of the hydrolysis of myo-inositol hexakisphosphate to 1D-myo-inositol 1,2,4,5,6-pentakisphosphate or alternatively 1D-myo-inositol 1,2,3,5,6-pentakisphosphate has not been identified.) [Aspergillus niger SK57]; phyA (O00085) (The enzyme may be a 3-phytase (EC 3.1.3.8), or a 4-phytase (synonym 6-phytase, EC 3.1.3.26). The product of the hydrolysis of myo-inositol hexakisphosphate to 1D-myo-inositol 1,2,4,5,6-pentakisphosphate or alternatively 1D-myo-inositol 1,2,3,5,6-pentakisphosphate has not been identified.) [Aspergillus terreus, Aspergillus terreus CBS]
Protein: strainMO-3. The enzyme may be a 3-phytase (EC 3.1.3.8), or a 4-phytase (synonym 6-phytase, EC 3.1.3.26). The product of the hydrolysis of myo-inositol hexakisphosphate to 1D-myo-inositol 1,2,4,5,6-pentakisphosphate or alternatively 1D-myo-inositol 1,2,3,5,6-pentakisphosphate has not been identified. [Klebsiella oxytoca]; O00096 (The enzyme may be a 3-phytase (EC 3.1.3.8), or a 4-phytase (synonym 6-phytase, EC 3.1.3.26). The product of the hydrolysis of myo-inositol hexakisphosphate to 1D-myo-inositol 1,2,4,5,6-pentakisphosphate or alternatively 1D-myo-inositol 1,2,3,5,6-pentakisphosphate has not been identified.) [Thermomyces dupontii]; PHYA (O00107) (The enzyme may be a 3-phytase (EC 3.1.3.8), or a 4-phytase (synonym 6-phytase, EC 3.1.3.26). The product of the hydrolysis of myo-inositol hexakisphosphate to 1D-myo-inositol 1,2,4,5,6-pentakisphosphate or alternatively 1D-myo-inositol 1,2,3,5,6-pentakisphosphate has not been identified.; PHYA (O00107): The enzyme may be a 3-phytase (EC 3.1.3.8), or a 4-phytase (synonym 6-phytase, EC 3.1.3.26). The product of the hydrolysis of myo-inositol hexakisphosphate to 1D-myo-inositol 1,2,4,5,6-pentakisphosphate or alternatively 1D-myo-inositol 1,2,3,5,6-pentakisphosphate has not been identified.) [Thermothelomyces heterothallicus]
Natural substrates and products: myo-inositol hexakisphosphate + H2O -> ? + phosphate (constitutive) [Schwanniomyces castellii]; myo-inositol hexakisphosphate + H2O -> ? + phosphate (inducible enzyme) [Bacillus subtilis, Enterobacter sp., Lactobacillus amylovorus]; myo-inositol hexakisphosphate + H2O -> ? + phosphate (constitutive enzyme) [Escherichia coli, Klebsiella aerogenes, Pseudomonas sp., Bacillus sp. (in: Bacteria), Selenomonas ruminantium, Aspergillus carbonarius, Aspergillus carneus, Rhizopus microsporus var. oligosporus, Blastobotrys adeninivorans, Cyberlindnera rhodanensis, Scheffersomyces spartinae, Aspergillus awamori, Bacillus sp. (in: Bacteria) DS1]; myo-inositol hexakisphosphate + H2O -> ? + phosphate (inducible) [Klebsiella aerogenes]
Substrates and products: myo-inositol hexakisphosphate + H2O -> ? + phosphate [Bacillus subtilis, Escherichia coli, Klebsiella aerogenes, Pseudomonas sp., Rhizopus arrhizus, Bacillus sp. (in: Bacteria), Bacillus amyloliquefaciens, Selenomonas ruminantium, Candida tropicalis, Neurospora sp., Aspergillus amstelodami, Aspergillus flavus, Schwanniomyces occidentalis, Enterobacter sp., Aspergillus candidus, Penicillium sp., Wickerhamomyces anomalus, Metschnikowia pulcherrima, Thermomyces lanuginosus, Kluyveromyces lactis, Botrytis cinerea, Aspergillus carbonarius, Thermothelomyces heterothallicus, Klebsiella oxytoca, Aspergillus versicolor, Aspergillus carneus, Rhizopus microsporus var. oligosporus, Schwanniomyces castellii, Rhizopus stolonifer, Blastobotrys adeninivorans, Geotrichum candidum, Aspergillus pseudoglaucus, [Candida] intermedia, Mitsuokella multacida, Aspergillus wentii, Torulaspora delbrueckii, Mucor racemosus, Torulaspora globosa, Lactobacillus amylovorus, Aspergillus niger, Aspergillus terreus, Penicillium caseoicolum, Clavispora lusitaniae, Hanseniaspora valbyensis, Lachancea thermotolerans, Cyberlindnera rhodanensis, Scheffersomyces spartinae, Aspergillus chevalieri, Aspergillus syndowi, Mucor piriformis, Thermomyces dupontii, Schwanniomyces yamadae, Torulaspora pretoriensis, Lachancea kluyveri, Aspergillus nidulans, Aspergillus fumigatus, Bacillus sp. (in: Bacteria) DS1, Aspergillus terreus CBS]
KM: 0.016 mM for myo-inositol hexakisphosphate [Pseudomonas sp.]; 0.038 mM for myo-inositol hexakisphosphate [Schwanniomyces occidentalis]; 0.04 mM for myo-inositol hexakisphosphate [Bacillus subtilis]; 0.04 mM for myo-inositol hexakisphosphate (strain NRRL 3135) [Aspergillus niger]; 0.11 mM for myo-inositol hexakisphosphate [Klebsiella aerogenes]; 0.13 mM for myo-inositol hexakisphosphate [Escherichia coli]; 0.135 mM for myo-inositol hexakisphosphate [Klebsiella aerogenes]; 0.15 mM for myo-inositol hexakisphosphate [Rhizopus microsporus var. oligosporus]; 0.2 mM for myo-inositol hexakisphosphate [Wickerhamomyces anomalus]; 0.25 mM for myo-inositol hexakisphosphate [Blastobotrys adeninivorans, Cyberlindnera rhodanensis]; 0.33 mM for myo-inositol hexakisphosphate [Scheffersomyces spartinae]; 0.44 mM for myo-inositol hexakisphosphate (strain 92) [Aspergillus niger]; 0.55 mM for myo-inositol hexakisphosphate [Bacillus sp. (in: Bacteria)]